Acquired resistance mediated by cGAS-STING pathway activation(A) cGAS-STING pathway activation can lead to the upregulation of immune checkpoint molecules
Precision targeting of STING: Challenges, innovations, and clinical outlook for cancer therapy. Jiaqi Shi, et al. Innovation (Camb). 2026 Jan 05;7(1). PMC12925938, F4

Mechanisms of acquired resistance mediated by cGAS-STING pathway activation(A) cGAS-STING pathway activation can lead to the upregulation of immune checkpoint molecules.(B) STING activation can enhance the presence of immunosuppressive cells in the TME.(C) Excessive STING activation may lead to suppression of T and B cell function by reducing their proliferation, infiltration, and promoting apoptosis.(D) ER stress leads to the accumulation of misfolded proteins

Text mining of the figure suggests these Homo sapiens genes: TNF, BCR, LRRC8C, BATF3, EIF2A, BAX
Text mining of the figure suggests these Mus musculus genes: Tnf, Bcr, Lrrc8c, Batf3, Eif2a, Bax
